A compound

## Properties
Formula: C8H16N2O4
Exact mass: 204.1110
Mol weight: 204.22

## Reactions
Acetyl-CoA + N6-Hydroxy-L-lysine <=> CoA + this compound (R03168, EC 2.3.1.102)
Citrate + this compound + ATP <=> N2-Citryl-N6-acetyl-N6-hydroxy-L-lysine + AMP + Diphosphate (R10090, EC 6.3.2.38)
N2-Citryl-N6-acetyl-N6-hydroxy-L-lysine + this compound + ATP <=> Aerobactin + AMP + Diphosphate (R10091, EC 6.3.2.39)

## Pathways
Biosynthesis of various siderophores (map00975)
Metabolic pathways (map01100)
Biosynthesis of secondary metabolites (map01110)
Microbial metabolism in diverse environments (map01120)

## Modules
Aerobactin biosynthesis, lysine => aerobactin (M00918)

Name of this compound: N6-Acetyl-N6-hydroxy-L-lysine
KEGG compound C03955
Also called: N6-Acetyl-N6-hydroxylysine

## Cross-references
CAS: 88492-29-9
PubChem: 6676
ChEBI: 17374
J-GLOBAL: J609.684K
